A biochemical reaction

Equation
2-Oxoglutarate + CoA + NADP+ <=> Succinyl-CoA + CO2 + NADPH + H+

Compounds
  NADPH (C00005, C21H30N7O17P3)
  NADP+ (C00006, C21H29N7O17P3)
  CoA (C00010, C21H36N7O16P3S)
  CO2 (C00011, CO2)
  2-Oxoglutarate (C00026, C5H6O5)
  H+ (C00080, H)
  Succinyl-CoA (C00091, C25H40N7O19P3S)

Substrate-product pairs
  NADPH / NADP+ (RC00001)
  CoA / Succinyl-CoA (RC00004)
  2-Oxoglutarate / Succinyl-CoA (RC02833)

Pathways
  2-Oxocarboxylic acid metabolism (map01210)

This reaction is 2-oxoglutarate:NADP+ 2-oxidoreductase (CoA-succinylating).
KEGG reaction R00265

Cross-references
  RHEA: 21403
